Pathway figure: Dimethyl Itaconate Attenuates CFA-Induced Inflammatory Pain via the NLRP3/ IL-1B Signaling Pathway
Paper: Dimethyl Itaconate Attenuates CFA-Induced Inflammatory Pain via the NLRP3/ IL-1β Signaling Pathway. Jiaqi Lin, et al. Front Pharmacol. 2022;13:938979. PMC9353300, F7

Caption: (A)The enhanced microglia proliferation in the spinal cord and the infiltration of macrophages into the DRG and paw tissue of the CFA mice contribute to the development of inflammatory pain. (B) DI regulated and inhibited the imbalance between pro-inflammatory and anti-inflammatory responses. (C) DI suppressed the assembly of NLRP3 inflammasome complexes and NF-κB, thereby inhibiting the secretion of IL-1β.
